Organism: Bifidobacterium longum NCC2705
EC: 6.3.5.5
Domains: CPSase_sm_chain (PF00988), GATase (PF00117)

Pathways
Alanine, aspartate and glutamate metabolism (map00250); Biosynthesis of cofactors (map01240); L-arginine biosynthesis; Pyrimidine metabolism (map00240); UMP biosynthesis via de novo pathway

Associated metabolites
Carbamoyl

Gene Ontology
Biological process: glutamine metabolic process; arginine biosynthetic process; 'de novo' pyrimidine nucleobase biosynthetic process; 'de novo' UMP biosynthetic process
Molecular function: ATP binding; carbamoyl-phosphate synthase (glutamine-hydrolyzing) activity

References
PMID 12381787

Protein: Carbamoyl-phosphate synthase small chain (gene CARA, UniProt Q8G816, HMDBP12549); also called Carbamoyl-phosphate synthetase glutamine chain